alpha helical protein insertion into mitochondrial outer membrane (Dmel)
Organism: Drosophila melanogaster
Type: Gene Ontology causal activity model

Activities in causal order:
1. mitochondrial signal sequence receptor activity, enabled by Tom70 [sequence similarity: GO_REF:0000024]
   occurs in: mitochondrial outer membrane [GO_REF:0000033]
   part of: alpha helical protein insertion into mitochondrial outer membrane [GO_REF:0000024]
   is causally upstream of, positive effect (+) step 2 (Mtch membrane insertase activity) [sequence similarity: GO_REF:0000024]
2. membrane insertase activity, enabled by Mtch [mutant phenotype: PMID 41576035]
   input: Mtch; Usp30; CG12511; Fundc1; Tom70; Marc; Mul1; BNIP3; Miro; Fis1; Cisd; zuc
   occurs in: mitochondrial outer membrane [PMID 37759714]
   part of: alpha helical protein insertion into mitochondrial outer membrane [PMID 41576035]

Gene products: BNIP3, CG12511, Cisd, Fis1, Fundc1, Marc, Miro, Mtch, Mul1, Tom70, Usp30, zuc